Equation: 2-hydroxychromene-2-carboxylate = (3E)-4-(2-hydroxyphenyl)-2-oxobut-3-enoate
Left side:
- 2-hydroxychromene-2-carboxylate: CHEBI:59350; formula C10H7O4, charge -1; SMILES O=C([O-])C1(O)C=Cc2ccccc2O1
Right side:
- (3E)-4-(2-hydroxyphenyl)-2-oxobut-3-enoate: CHEBI:59353; formula C10H7O4, charge -1; SMILES O=C([O-])C(=O)/C=C/c1ccccc1O
Reaction SMILES (left to right): O=C([O-])C1(O)C=CC2=CC=CC=C2O1>>O=C([O-])C(=O)/C=C/C1=CC=CC=C1O
Status: approved, chemically balanced.

Enzymes curated in Swiss-Prot (3 proteins, 3 organisms):
- Pseudomonas putida (Arthrobacter siderocapsulatus): nahD (Q51948; experimental; PMID:1447127)
- Sphingobium xenophagum: nsaD (Q9X9Q7; experimental)
- Pseudomonas sp. (strain C18): doxJ (Q52462)

Literature: PMID:9722670, PMID:16804169, PMID:17508726

Enzyme classification: EC 5.99.1.4, 2-hydroxychromene-2-carboxylate isomerase
Gene Ontology function: GO:0018845 2-hydroxychromene-2-carboxylate isomerase activity
Cross-references: MetaCyc RXNN-386; KEGG R05137
Rhea entry RHEA:27401.
